Causal activity model. Organism: Danio rerio.

1. activity of pax9 [mutant phenotype: PMID 33256983]
   is causally upstream of or within regulation of neutrophil differentiation [mutant phenotype: PMID 33256983]

2. activity of pax9 [mutant phenotype: PMID 33256983]
   is causally upstream of or within defense response to Gram-positive bacterium [mutant phenotype: PMID 33256983]
Other statements:
- molecular_function
- pax9
- regulation of neutrophil differentiation

Gene products: pax9

Model: Regulation of neutrophil differentiation enabled by pax9 Drer